MNXR203961: reaction in the MetaNetX namespace

Reaction: hydrogencarbonate [side 1] + 3-S-hydroxy-pravastatin [side 2] = hydrogencarbonate [side 2] + 3-S-hydroxy-pravastatin [side 1]
Mass and charge balanced. Transport between compartments.
Compounds:
- hydrogencarbonate (MNXM1094693; chebi:17544), CHO3, charge -1, SMILES [H]OC(=O)[O-]
- 3-S-hydroxy-pravastatin (MNXM1581188; vmhM:3hpvs), C23H35NaO8, charge 0, SMILES CC(O)C(C)C(=O)OC1CC(O)C=C2C=CC(C)C(CCC(O)CC(O)CC(=O)[O-])C21.[Na+]

The same reaction in each source database:
- VMH 3HPVSthc: Bicarbonate [cytosol] + 3-S-hydroxy-pravastatin [extracellular] => Bicarbonate [extracellular] + 3-S-hydroxy-pravastatin [cytosol]
